Organism: Escherichia coli K-12 MG1655
EC: 3.2.1.86
Location: Cytoplasmic
General function: Involved in hydrolase activity, hydrolyzing O-glycosyl compounds
Specific function: 6-phospho-beta-D-glucosyl-(1,4)-D-glucose + H(2)O = D-glucose + D-glucose 6-phosphate

Pathways:
Glycolysis / Gluconeogenesis (ec00010)

Metabolites:
6-Phospho-beta-D-glucosyl-(1,4)-D-glucose; Arbutin 6-phosphate; b-D-Glucose; beta-D-Glucose 6-phosphate; Cellobiose-6-phosphate; D-Glucose; Glucose 6-phosphate; Hydroquinone; Salicin 6-phosphate; Water

Gene Ontology:
Function: binding; catalytic activity; cation binding; hydrolase activity; hydrolase activity, acting on glycosyl bonds; hydrolase activity, hydrolyzing O-glycosyl compounds; ion binding
Process: carbohydrate metabolic process; metabolic process; primary metabolic process

References:
PMID 9278503, PMID 16738553

Protein: 6-phospho-beta-glucosidase BglA (bglA, b2901, UniProt Q46829)